A human signalling or metabolic network element (an asterisk marks a variant)

[Definition]
CD47 -> SIRPA -> SHP1,SHP2

[Steps]
(1) CD47 activates SIRPA.
(2) SIRPA activates SHP1,SHP2 (PTPN6, PTPN7).

[Genes]
  CD47; CD47 molecule (GeneID 961)
  SIRPA; signal regulatory protein alpha (GeneID 140885)
  PTPN6; protein tyrosine phosphatase non-receptor type 6 (GeneID 5777)
  PTPN7; protein tyrosine phosphatase non-receptor type 7 (GeneID 5778)

The network described above: Don't eat me signal (CD47)
KEGG network element N01785, Homo sapiens
Type: Reference

[Network maps]
  Efferocytosis (nt06535)

[Pathways]
  Efferocytosis (hsa04148)

[References]
  Boada-Romero E et al. The clearance of dead cells by efferocytosis. Nat Rev Mol Cell Biol 21:398-414 (2020) PMID:32251387
  Wang L et al. Potential Mechanisms and Effects of Efferocytosis in Atherosclerosis. Front Endocrinol (Lausanne) 11:585285 (2020) PMID:33597922
  Abram CL and Lowell CA. Shp1 function in myeloid cells. J Leukoc Biol 102:657-675 (2017) PMID:28606940
  Li Y et al. SHP2 deneddylation mediates tumor immunosuppression in colon cancer via the CD47/SIRPalpha axis. J Clin Invest 133:162870 (2023) PMID:36626230
